Text mining of the figure suggests these Homo sapiens genes: IL23A, IL12B, RPL23, IL12A, IL23R

Caption: The IL-12 and IL-23 heterodimers are each composed of a common p40 subunit and a unique p35 and p19 subunit, respectively. The nonselective IL-23 inhibitors, such as ustekinumab, bind to the p40 subunit on IL-12 and IL-23, thereby inhibiting both signalling pathways. The selective IL-23 inhibitors, as guselkumab, bind to the p19 subunit on IL-23 and inhibit only the IL-23-mediated signalling pathway, allowing the IL-12 axis to remain intact.
Paper: Guselkumab for the treatment of psoriasis – evidence to date. Miguel Nogueira, et al. Drugs Context. 2019;8:212594. PMC6668503, F1
Pathway figure: The IL-12 and IL-23 heterodimers are each composed of a common p40 subunit and a unique p35 and p19 subunit, respectively
